Schematic model: Ku80 promotes tumor growth and regulates sensitivity to melatonin via PDK-1 signaling pathway in melanoma cells
Ku80 promotes melanoma growth and regulates antitumor effect of melatonin by targeting HIF1-α dependent PDK-1 signaling pathway. Tianze Liu, et al. Redox Biol. 2019 Jul;25:101197. PMC6859552, F12

Schematic model: Ku80 promotes tumor growth and regulates sensitivity to melatonin via PDK-1 signaling pathway in melanoma cells. Ku80 bound to the promoter of PDK1 to enhance its transcription was HIF1-α dependent. Melatonin promoted the degradation of HIF1-α, thus weakening the combination of Ku80 with PDK1 promoter.
